Pathway: FMN biosynthesis
Organism: Escherichia coli O6:H1 (strain CFT073 / ATCC 700928 / UPEC)

Class: Cofactor biosynthesis

Sub-pathway: FMN from riboflavin (ATP route)
Step 1 of 1: Bifunctional riboflavin kinase/FMN adenylyltransferase, gene ribF (c0029), UniProt P0AG41, EC 2.7.1.26, 2.7.7.2
  riboflavin + ATP = FMN + ADP + H(+) [RHEA:14357]
  FMN + ATP + H(+) = FAD + diphosphate [RHEA:17237]
  Evidence for the pathway: by similarity
